Rapoport-Luebering glycolytic shunt

Organism: Homo sapiens
Source: HumanCyc (Pathway Commons 12) PWY-6405

The Rapoport-Luebering glycolytic shunt, which has been documented in tax-5782, birds and mammals, generates and dephosphorylates 2,3-diphosphoglycerate (2,3-BPG) (PMID 12124254, 14829). The enzyme that generates 2,3-BPG is the bifunctional cplx-7970. The enzyme converts the glycolytic intermediate 1,3-bisphospho-D-glycerate (1,3-BPG) to 2,3-BPG, and also acts as a phosphatase, converting 2,3-BPG to 3-phospho-D-glycerate (3-PG), which then reenters the main glycolytic pathway. During the standard glycolysis pathway 1,3-BPG is converted to 3-PG in a single step, generating an ATP molecule, and by directing 1,3-BPG to the Rapoport-Luebering shunt the cell gives up the production of this ATP molecule. However, the purpose of this shunt is the production of 2,3-BPG, which is a key regulator in the cell. First, 2,3-BPG fulfills an essential role in glycolysis by priming the phosphoglycerate mutase reaction that converts 3-PG to 2-phospho-D-glycerate (2-PG) (PMID 8426905). In addition, 2,3-BPG provides a molecular link between the turnover of phosphorylated inositol derivatives and glycolytic flux, being a regulator of key enzymes such as hs00936-monomer (PMID 6285891) and hs09849-monomer (PMID 8769125). Finally, 2,3-BPG is a key regulator of oxygen release from erythrocytes, by preferentially binding to deoxyhemoglobin (PMID 6030262, 5238982). Recently a new enzyme activity in this pathway has been discovered (PMID 18413611). 2,3-bisphosphoglycerate 3-phosphatase catalyzes the direct production of 2-PG from 2,3-BPG, bypassing phosphoglycerate mutase. The enzyme that catalyzes this activity, which is encoded by the hs03025 gene, has been previously known as hs03025-monomer, and thus 2,3-bisphosphoglycerate 3-phosphatase is a new activity attributed to it. The enzyme from tax-44689 has been characterized, and total activity in erythrocytes was equivalent to the level of the phosphatase activity of 2,3-BPG synthase/2-phosphatase (PMID 18413611).
PMID: 18413611, 14829, 12124254

Steps in order:

1. 1,3-bisphospho-D-glycerate → 2,3-diphosphoglycerate + H+
Equation: 1,3-bisphospho-D-glycerate => 2,3-diphosphoglycerate + H+
Location: cytosol
Enzyme or catalyst: EC_5.4.2.4 (PGAM-B) | phosphoglycerate mutase | PGAM-M (PGAM2) | BPGM | PGAM-B (PGAM1) (EC 5.4.2.4)
Where:
  BPGM (as a complex) = complex of 2 BPGM
PMID: 8440681
Followed by: step 2, step 3

2. 2,3-diphosphoglycerate + H2O → 2-phospho-D-glycerate + phosphate
Equation: 2,3-diphosphoglycerate + H2O => phosphate + 2-phospho-D-glycerate
Location: cytosol
Enzyme or catalyst: multiple inositol polyphosphate phosphatase 1 (MINPP1) [endoplasmic reticulum] (EC 3.1.3.80)
Recombinant human enzyme was expressed with a C-terminal myc-poly(His) epitope tag and purified by using Ni-Sepharose (PMID 18413611). The protein migrated in a gel with an apparent size of 70 kDa rather than the predicted 54 kDa due to glycosylation. After treatment with endoglycosidase the protein migrated with an apparent size of 55 kDa. The purified enzyme demonstrated the abillity to dephosphorylate 2,3-diphosphoglycerate. Deglycosylation had only a small (<10%) effect on activity.
PMID: 18413611

3. 2,3-diphosphoglycerate + H2O → 3-phospho-D-glycerate + phosphate
Equation: 2,3-diphosphoglycerate + H2O => 3-phospho-D-glycerate + phosphate
Location: cytosol
Enzyme or catalyst: phosphoglycerate mutase | EC_5.4.2.4 (PGAM-B) | BPGM | PGAM-B (PGAM1) | PGAM-M (PGAM2) (EC 3.1.3.13)
PMID: 8440681

Participating genes (6): BPGM, MINPP1, PGAM-B, PGAM1, PGAM2, phosphoglycerate mutase